Organism: Escherichia coli O1:K1 / APEC

Sub-pathway: (S)-tetrahydrodipicolinate from L-aspartate
Step 4 of 4: 4-hydroxy-tetrahydrodipicolinate reductase, gene dapB (Ecok1_00260), UniProt A1A780, EC 1.17.1.8
  (S)-2,3,4,5-tetrahydrodipicolinate + NAD(+) + H2O = (2S,4S)-4-hydroxy-2,3,4,5-tetrahydrodipicolinate + NADH + H(+) [RHEA:35323]
  (S)-2,3,4,5-tetrahydrodipicolinate + NADP(+) + H2O = (2S,4S)-4-hydroxy-2,3,4,5-tetrahydrodipicolinate + NADPH + H(+) [RHEA:35331]
  Location: Cytoplasm
  Evidence for the pathway: by sequence model

Sub-pathway: LL-2,6-diaminopimelate from (S)-tetrahydrodipicolinate (succinylase route)
Step 1 of 3: 2,3,4,5-tetrahydropyridine-2,6-dicarboxylate N-succinyltransferase, gene dapD (Ecok1_01560), UniProt A1A7L0, EC 2.3.1.117
  (S)-2,3,4,5-tetrahydrodipicolinate + succinyl-CoA + H2O = (S)-2-succinylamino-6-oxoheptanedioate + CoA [RHEA:17325]
  Location: Cytoplasm
  Evidence for the pathway: by sequence model
Step 3 of 3: Succinyl-diaminopimelate desuccinylase, gene dapE (Ecok1_23730), UniProt A1ADX7, EC 3.5.1.18
  N-succinyl-(2S,6S)-2,6-diaminopimelate + H2O = (2S,6S)-2,6-diaminopimelate + succinate [RHEA:22608]
  Cofactors: Zn(2+), Co(2+)
  Evidence for the pathway: by sequence model

Pathway: L-lysine biosynthesis via DAP pathway (amino-acid biosynthesis) in Escherichia coli O1:K1 / APEC.
